Parasite‐driven blood–brain barrier (BBB) modulation and central nervous system (CNS) invasion
Mechanisms of parasite‐mediated disruption of brain vessels. Leonor Loira, et al. FEBS Lett. 2025 Dec 18;600(5). PMC12970694, F2

Mechanisms of parasite‐driven blood–brain barrier (BBB) modulation and central nervous system (CNS) invasion. In the bloodstream, Toxoplasma gondii secretes GRA24 to activate host p38α mitogen‐activated protein kinase (MAPK) signalling, which triggers tight junction destabilisation via tissue inhibitor of metalloproteinases (TIMP) 1. T. gondii can also infect endothelial cells, replicate and egress into the brain parenchyma as an extracellular form. Alternatively, T. gondii can infect phagocytes, which traverse the BBB, leading to brain parenchyma colonisation and astrocyte polarisation via ROP18‐induced activation of the Wnt/β‐catenin pathway. Red blood cells infected with Plasmodium falciparum (iRBC) cytoadhere to endothelial receptors, such as EPCR. Eventually, they burst to release extracellular parasites and their egress products, including hemozoin and HRPII. These products destabilise tight and adherens junctions, disrupt the angiopoietin (Ang)‐tie axis in pericytes and the transcriptional regulation of collagen, signal transducer and activator of transcription (STAT) 1 and p53 in astrocytes. Trypanosoma brucei and Naegleria fowleri secrete cysteine peptidases (CP) that lead to increased intracellular calcium, which destabilises both tight and adherens junctions. T. brucei, T. congolense and Angiostrongylus cantonensis can also activate the NF‐κB pathway in the endothelial cells, triggering tight junction destabilisation and cytokine secretion. This can be done via caveolin (Cav) 1, toll‐like receptor (TLR) 4 activation or parasite transialidase (TS) secretion. Additionally, A. cantonensis in the brain parenchyma can activate the sonic hedgehog (Shh) pathway in astrocytes. Still in the brain parenchyma, Schistosoma spp. eggs release major serological antigen (MSA) 1–3 and major egg glycoprotein (MEG), which act on astrocytes and lead to increased cytokine secretion. Taenia spp. also affect astrocytes, but by inducing transcription of vascular endothelial growth factor (VEGF) A and fibroblast growth factor (FGF) 2

Text mining of the figure suggests these Homo sapiens genes: TLR4, CAV1, MYD88, MMP9, AQP4, STAT1, CTNNB1, SHH, ICAM1, VEGFA, FGF2
